00680 - Methane metabolism in Parageobacillus thermoglucosidasius
Subsystem of Parageobacillus thermoglucosidasius NCIMB 11955 genome-scale model (BioModels BIOMD0000001084), a genome-scale metabolic model of Parageobacillus thermoglucosidasius. It holds 26 reactions and 28 genes.

- (S)-Malate + NAD+ <-> Oxaloacetate + NADH + H+ in the cytosol. (S)-malate:NAD+ oxidoreductase (EC 1.1.1.37, 1.1.1.299), encoded by RTMO02227.
- NAD+ + Formate -> CO2 + NADH in the cytosol. formate:NAD+ oxidoreductase (EC 1.17.1.9), encoded by RTMO00678.
- Propanoate + ATP + 2 H+ -> Propionyladenylate + Pyrophosphate in the cytosol. ATP:propanoate adenylyltransferase (EC 6.2.1.1, 6.2.1.17), encoded by RTMO00940 or RTMO01624 or RTMO02405 or RTMO02238.
- Propionyladenylate + CoA -> AMP + H+ + Propanoyl-CoA in the cytosol. Propionyladenylate:CoA propionyltransferase (EC 6.2.1.1, 6.2.1.17), encoded by RTMO02238 or RTMO00940 or RTMO02405 or RTMO01624.
- Hydroxypyruvate + NADH + H+ -> D-Glycerate + NAD+ in the cytosol. D-Glycerate:NAD+ 2-oxidoreductase (EC 1.1.1.29, 1.1.1.81), encoded by RTMO03094.
- ATP + D-Glycerate -> 2-Phospho-D-glycerate + ADP in the cytosol. ATP:(R)-glycerate 2-phosphotransferase (EC 2.7.1.31, 2.7.1.165), encoded by RTMO00724 or RTMO02852 or RTMO05107 or RTMO00257.
- 2-Phospho-D-glycerate <-> H2O + Phosphoenolpyruvate in the cytosol. 2-phospho-D-glycerate hydro-lyase (phosphoenolpyruvate-forming) (EC 4.2.1.11), encoded by RTMO02318.
- 2-Phospho-D-glycerate <-> 3-Phospho-D-glycerate in the cytosol. D-phosphoglycerate 2,3-phosphomutase (EC 5.4.2.1, 5.4.2.11, 5.4.2.12), encoded by RTMO02320.
- 3-Phospho-D-glycerate + NAD+ -> NADH + H+ + 3-Phosphonooxypyruvate in the cytosol. 3-Phospho-D-glycerate:NAD+ 2-oxidoreductase (EC 1.1.1.95), encoded by RTMO00769 or RTMO01865 or RTMO01320 or RTMO00568.
- L-Glutamate + 3-Phosphonooxypyruvate -> 2-Oxoglutarate + phosphoserine in the cytosol. 3-Phosphoserine:2-oxoglutarate aminotransferase (EC 2.6.1.52), encoded by RTMO04186.
- H2O + phosphoserine -> L-Serine + H+ + Orthophosphate in the cytosol. O-phospho-L-serine phosphohydrolase (EC 3.1.3.3), encoded by RTMO03484.
- L-Serine + Tetrahydrofolate <-> H2O + 5,10-Methylenetetrahydrofolate + Glycine in the cytosol. 5,10-Methylenetetrahydrofolate:glycine hydroxymethyltransferase (EC 2.1.2.1), encoded by RTMO1234.
- Sedoheptulose + ATP -> D-Sedoheptulose + ADP in the cytosol. ATP:Sedoheptulose 7-phosphate 1-phosphotransferase (EC 2.7.1.11, 2.7.1.-), encoded by RTMO05024.
- D-Fructose 1-phosphate -> D-Glyceraldehyde + Glyceronephosphate in the cytosol. D-fructose 1-phosphate D-glyceraldehyde-3-phosphate-lyase (EC 4.1.2.13), encoded by RTMO03967.
- D-Fructose <-> Glyceraldehyde 3-phosphate + Glyceronephosphate in the cytosol. D-fructose-1,6-bisphosphate D-glyceraldehyde-3-phosphate-lyase (glycerone-phosphate-forming) (EC 4.1.2.13), encoded by RTMO03967.
- NAD+ + Methanol <-> NADH + Formaldehyde + H+ in the cytosol. NAD-dependent Methanol dehydrogenase (EC 1.1.1.244), encoded by RTMO06037.
- D-Ribulose 5-phosphate + Formaldehyde <-> D-arabino-3-Hexulose + H+ in the cytosol. D-arabino-hex-3-ulose-6-phosphate formaldehyde-lyase (D-ribulose-5-phosphate-forming) (EC 4.1.2.43), encoded by RTMO02776.
- D-arabino-3-Hexulose + H+ <-> D-Fructose 6-phosphate in the cytosol. D-arabino-hex-3-ulose-6-phosphate isomerase (EC 5.3.1.27), encoded by RTMO02775.
- CTP + H+ + D-Fructose 6-phosphate -> D-Fructose + CDP in the cytosol. CTP:D-fructose-6-phosphate 1-phosphotransferase (EC 2.7.1.11), encoded by RTMO05024. Closed in the default model.
- H2O + D-Fructose -> H+ + D-Fructose 6-phosphate + Orthophosphate in the cytosol. beta-D-Fructose 1,6-bisphosphate 1-phosphohydrolase (EC 3.1.3.11), encoded by RTMO03964.
- UTP + D-Fructose 6-phosphate -> UDP + D-Fructose in the cytosol. UTP:D-fructose-6-phosphate 1-phosphotransferase (EC 2.7.1.11), encoded by RTMO05024. Closed in the default model.
- ITP + D-Fructose 6-phosphate -> D-Fructose + IDP in the cytosol. ITP:D-fructose-6-phosphate 1-phosphotransferase (EC 2.7.1.11), encoded by RTMO05024. Closed in the default model.
- ATP + D-Fructose 6-phosphate -> D-Fructose + ADP in the cytosol. ATP:D-fructose-6-phosphate 1-phosphotransferase (EC 2.7.1.11), encoded by RTMO05024.
- Acetyl-CoA + H+ + Orthophosphate -> CoA + Acetyl phosphate in the cytosol. acetyl-CoA:phosphate acetyltransferase (EC 2.3.1.8), encoded by RTMO04839.
- Acetyl phosphate + ADP -> ATP + Acetate + H+ in the cytosol. ATP:acetate phosphotransferase (EC 2.7.2.15, 2.7.2.1), encoded by RTMO00945.
- CoA + ATP + Acetate -> Pyrophosphate + AMP + Acetyl-CoA in the cytosol. Acetate:CoA ligase (AMP-forming) (EC 6.2.1.1), encoded by RTMO00940 or RTMO01624 or RTMO02405 or RTMO02238.

Genes: RTMO04839, RTMO00940, RTMO01624, RTMO02405, RTMO02238, RTMO00945, RTMO02227, RTMO00678, RTMO03484, RTMO02318, RTMO05024, RTMO1234, RTMO03967, RTMO03094, RTMO00769, RTMO01865, RTMO01320, RTMO00568, RTMO02320, RTMO04186, RTMO03964, RTMO02776, RTMO02775, RTMO00724, RTMO02852, RTMO05107, RTMO00257, RTMO06037